justicidin B biosynthesis

Organisms with evidence: Forsythia x intermedia, Sphingobium sp. SYK-6, Linum perenne, Podophyllum peltatum
Source: MetaCyc

Identifier: PWY-6824
Pathway class: Lignan Biosynthesis
Linked pathways: coniferyl alcohol -> phenylpropanoid biosynthesis
Expected taxonomic range: Viridiplantae
Expected taxonomic range: Viridiplantae

Steps:
1. 2 coniferyl alcohol + hydrogen peroxide => 2 coniferyl alcohol radical + 2 H2O (EC 1.11.1.7; RXN-17352)
   no enzyme is linked to this step in the database
2. 4 coniferyl alcohol + oxygen => 4 coniferyl alcohol radical + 2 H2O (EC 1.10.3.2; RXN-17351)
   no enzyme is linked to this step in the database
3. 2 coniferyl alcohol radical => (+)-pinoresinol (EC 1.10.3.-; RXN-8677)
   enzyme: (+)-pinoresinol-forming dirigent protein [Forsythia x intermedia], encoded by psd_Fi2 (Q9SDR6)
   enzyme: (+)-pinoresinol-forming dirigent protein [Forsythia x intermedia], encoded by PSD_Fi1 (Q9SDR7); cofactors: FMN; activated by ammonium persulfate
   follows step 1
4. (+)-pinoresinol + NADPH + H+ => (+)-lariciresinol + NADP+ (EC 1.23.1.1; RXN-8678)
   enzyme: (+)-pinoresinol reductase [Sphingobium sp. SYK-6], encoded by pinZ (G2IMF2)
   enzyme: (+)-pinoresinol reductase [Linum perenne], encoded by PLR (A3R052)
   enzyme: (+)-pinoresinol reductase, gene not recorded (protein PLR subunit)
   enzyme: (+)-pinoresinol reductase [Forsythia x intermedia], encoded by PLR-Fi1
5. (+)-lariciresinol + NADPH + H+ => (-)-secoisolariciresinol + NADP+ (EC 1.23.1.2; RXN-8679)
   enzyme: (+)-lariciresinol reductase, gene not recorded (protein PLR subunit)
   enzyme: (+)-lariciresinol reductase [Linum perenne], encoded by PLR (A3R052)
   enzyme: (+)-lariciresinol lyase [Forsythia x intermedia], encoded by PLR-Fi1
6. (-)-secoisolariciresinol + NAD+ => (3R,4R)-3,4-bis(4-hydroxy-3-methoxybenzyl)tetrahydro-2-furanol + NADH + H+ (EC 1.1.1; RXN-8680)
   enzyme: (-)-secoisolariciresinol dehydrogenase, gene not recorded (protein SDH subunit)
   enzyme: (-)-secoisolariciresinol dehydrogenase [Forsythia x intermedia], encoded by SDH
   enzyme: (-)-secoisolariciresinol dehydrogenase [Podophyllum peltatum], encoded by SDH
7. (3R,4R)-3,4-bis(4-hydroxy-3-methoxybenzyl)tetrahydro-2-furanol + NAD+ => H+ + (-)-matairesinol + NADH (EC 1.1.1.-; RXN-8681)
   enzyme: (-)-lactol dehydrogenase, gene not recorded (protein SDH subunit)
   enzyme: (-)-secoisolariciresinol dehydrogenase [Forsythia x intermedia], encoded by SDH
   enzyme: (-)-secoisolariciresinol dehydrogenase [Podophyllum peltatum], encoded by SDH
8. (-)-matairesinol => 7(8),7'(8')-tetrahydrojusticidin B (RXN-19421)
   no enzyme is linked to this step in the database
9. 7(8),7'(8')-tetrahydrojusticidin B + NAD+ => collinusin + NADH + H+ (EC 1.3.1.-; RXN-12452)
   no enzyme is linked to this step in the database
10. collinusin + NAD+ => justicidin B + NADH + H+ (EC 1.3.1.-; RXN-12453)
   no enzyme is linked to this step in the database

Genes (6): psd_Fi2, PSD_Fi1, pinZ, PLR, PLR-Fi1, SDH
